MNXR144635: Phosphatidyl-N-methylethanolamine N-methyltransferase, yeast-specific

Reaction: 100 S-adenosyl-L-homocysteine (MNXM1102167) + Lecithin (MNXM1107699) = 100 S-adenosyl-L-methionine (MNXM1363767) + phosphatidyl-N,N-dimethylethanolamine (MNXM739987)
Not balanced or not checked.
Compounds:
- S-adenosyl-L-homocysteine (MNXM1102167; chebi:57856), C14H20N6O5S, charge 0, SMILES NC1=NC=NC2=C1N=CN2[C@@H]1O[C@H](CSCC[C@H]([NH3+])C(=O)[O-])[C@@H](O)[C@H]1O
- Lecithin (MNXM1107699; seedM:cpd11624), C10H18NO8P*2, charge 0, SMILES [*]C(=O)OCC(COP(=O)([O-])OCC[N+](C)(C)C)OC([*])=O
- S-adenosyl-L-methionine (MNXM1363767; chebi:59789), C15H23N6O5S, charge 1, SMILES C[S+](CC[C@H]([NH3+])C(=O)[O-])C[C@H]1O[C@@H](N2C=NC3=C2N=CN=C3N)[C@H](O)[C@@H]1O
- phosphatidyl-N,N-dimethylethanolamine (MNXM739987; chebi:17152), C9H16NO8P*2, charge 0, SMILES [*]C(=O)OCC(COP(=O)(O)OCCN(C)C)OC([*])=O

The same reaction in each source database:
- ModelSEED rxn09535 (Phosphatidyl-N-methylethanolamine N-methyltransferase, yeast-specific; PMETM_SC): S-Adenosyl-L-methionine + 0.01 Phosphatidyl-N-dimethylethanolamine = S-Adenosyl-homocysteine + 0.01 Lecithin
